2-(N-(7-nitrobenz-2-oxa-1,3-diazol-4-yl)amino)-2-deoxyglucose
Bos taurus, Comparative Toxicogenomics Database, MeSH C098340

Interactions in context:
- didymin inhibits the reaction [INS protein results in decreased uptake of 2-(N-(7-nitrobenz-2-oxa-1,3-diazol-4-yl)amino)-2-deoxyglucose] (PMID 30928401)
- INS protein results in decreased uptake of 2-(N-(7-nitrobenz-2-oxa-1,3-diazol-4-yl)amino)-2-deoxyglucose (PMID 30928401)
- Metformin inhibits the reaction [INS protein results in decreased uptake of 2-(N-(7-nitrobenz-2-oxa-1,3-diazol-4-yl)amino)-2-deoxyglucose] (PMID 30928401)
